Type: protein
Organism: Homo sapiens

Curated causal relations that act on it:
1. SMARCB1 (SWI/SNF-related matrix-associated actin-dependent regulator of chromatin subfamily B member 1) up-regulates the activity of [this protein] by binding.
  Evidence (PMID 10078207; Homo sapiens): The remodeling activity of brg1 and hbrm is stimulated by baf170/baf155 and is further stimulated when ini1 is added.

Regulated entity: SMARCA2
Identifier: P51531
Protein name: SWI/SNF-related matrix-associated actin-dependent regulator of chromatin subfamily A member 2